# ACE2
Type: protein
Organism: Homo sapiens
Identifier: Q9BYF1
Protein name: Angiotensin-converting enzyme 2

Curated causal relations that act on it:
Angiotensin-1 (Angiotensinogen) up-regulates the activity of ACE2 by binding.
  Evidence (PMID 32201502; Homo sapiens): At first, ACE2 has been demonstrated to induce conversion of Ang I into Ang (1–7) by means of intermediate production of Ang (1–9), a fragment with unknown function.

S (Spike glycoprotein, Severe acute respiratory syndrome coronavirus 2) down-regulates the activity of ACE2 by binding.
  Evidence (PMID 32125455; Homo sapiens): SARS-CoV and likely SARS-CoV-2 lead to downregulation of the ACE2 receptor, but not ACE, through binding of the spike protein with ACE2. This leads to viral entry and replication, as well as severe lung injury.

S (Spike glycoprotein, Severe acute respiratory syndrome-related coronavirus) down-regulates the activity of ACE2 by binding.
  Evidence (PMID 18554741; Chlorocebus aethiops): Cell entry of severe acute respiratory syndrome coronavirus (SARS-CoV) is mediated by the viral spike (S) protein. Amino acids 319-510 on the S protein have been mapped as the receptor-binding domain (RBD), which mediates binding to the SARS-CoV receptor angiotensin converting enzyme 2 (ACE2) on SARS-CoV susceptible cells. Here, we demonstrate that the RBD spike protein alone can be internalized together with ACE2. We propose that after binding to ACE2, the RBD spike protein activates the ACE2 mediated cellular endocytosis signal pathway, by which SARS-CoV enters the susceptible cells.
  Evidence (PMID 14670965; Homo sapiens): The coronavirus spike (S) protein mediates infection of receptor-expressing host cells and is a critical target for antiviral neutralizing antibodies. Angiotensin-converting enzyme 2 (ACE2) is a functional receptor for the coronavirus (severe acute respiratory syndrome (SARS)-CoV) that causes SARS. Here we demonstrate that a 193-amino acid fragment of the S protein (residues 318-510) bound ACE2 more efficiently than did the full S1 domain (residues 12-672). Smaller S protein fragments, expressing residues 327-510 or 318-490, did not detectably bind ACE2.
  Evidence (PMID 16988814; Homo sapiens): In acute lung injury, such as acid aspiration, pneumonia, or sepsis, the generation of ANG II from ANG I is enhanced by ACE, and ANG II induces acute lung failure through stimulation of the AT1 receptor, while ACE2 and ANG II type 2 receptor negatively regulate this pathway and protect from acute lung failure. On the other hand, SARS-CoV infection is mediated through binding of the SARS-Spike protein to ACE2 or L-SIGN and down-regulates the protective molecule ACE2, and thus leads to severe lung injury and acute lung failure

captopril (chemical) down-regulates the activity of ACE2 by chemical inhibition.
  Evidence (PMID 9187274; in vitro): The interaction of captopril at one active site of wild-type ACE impeding substrate interaction with the other active site.

chloroquine (chemical) down-regulates the activity of ACE2 by chemical inhibition.
  Evidence (PMID 32020029; Chlorocebus aethiops): Chloroquine is known to block virus infection by increasing endosomal pH required for virus/cell fusion, as well as interfering with the glycosylation of cellular receptors of SARS-CoV. Our time-of-addition assay demonstrated that chloroquine functioned at both entry, and at post-entry stages of the 2019-nCoV infection in Vero E6 cells